Regulator: TEAD
Type: protein family
Organism: Homo sapiens
Identifier: SIGNOR-PF22
Members: TEAD1, TEAD4, TEAD2, TEAD3

Targets:
1. TEAD (protein family) up-regulates the activity of AP1 (complex) by binding. PMID 26258633
2. TEAD (protein family) increases the expression of ANKRD1 by transcriptional regulation. PMID 31296870
3. TEAD (protein family) increases the expression of CNTF by transcriptional regulation. PMID 31296870